Candidate Homo sapiens genes, from OCR of the figure and alias matching: SPNS2, S1PR1, S1PR2, SRC, SPHK1, STAT3, S1PR4, S1PR5, RHO

Caption: S1P-mediated signaling pathways. Schematic illustration showing intracellular S1P can be transported via ABC/SPNS2 transporters and bind S1PR1-S1PR5 G-protein coupled receptors and activate several pro-tumorigenic pathways that lead to cellular proliferation, growth and migration. Gi/o activates pro-survival pathways PI3K/Akt or Ras/MAPK/ERK, which leads to increased cell proliferation and growth of the cancer cells, making existing apoptosis-inducing treatment inefficient [31]. S1P can upregulate the production of P-glycoprotein, which actively extrudes cancer-targeted drugs out of the cell, thereby enhancing tumor drug resistance [29]. SPHK activates the JAK/STAT signaling pathway via the S1PR1 receptor in colon cancer cell lines, which induces migration and invasiveness [32]
Paper: Drug Resistance: The Role of Sphingolipid Metabolism. Assem Zhakupova, et al. Int J Mol Sci. 2025 Apr;26(8). PMC12027666, F2
Pathway figure: S1P-mediated signaling pathways
